Neoagaro-oligosaccharides (cpd27668) in ModelSEED biochemistry

formula C24H37O19R, charge 0; SMILES *O[C@@H]1O[C@H](CO)[C@H](O)[C@H](O[C@@H]2O[C@H]3CO[C@@H]([C@@H]2O)[C@@H]3O[C@@H]2O[C@H](CO)[C@H](O)[C@H](O[C@@H]3O[C@H]4CO[C@@H]([C@@H]3O)[C@@H]4O)[C@H]2O)[C@H]1O

Synonyms: a neoagaro-oligosaccharide

MetaCyc Neoagaro-oligosaccharides

Formed in:
- H2O + Agaroses <=> Neoagaro-oligosaccharides (rxn17997, EC 3.2.1.81)
- H2O + Porphyrans <=> LS6-G + Neoagaro-oligosaccharides (rxn22888, EC 3.2.1.178)
Consumed in:
- H2O + Neoagaro-oligosaccharides <=> 3,6-anhydro-alpha-L-galactopyranose + agarobiose + D-Galactose (rxn17938, EC 3.2.1.159)
- H2O + Neoagaro-oligosaccharides <=> Galactose + 3,6-anhydro-alpha-L-galactopyranose + agarobiose (rxn41793)